MNXR150970: long-chain acyl-CoA omega-monooxygenase

Reaction: (9Z,12Z)-18-hydroxyoctadecadienoyl-CoA + an oxidized flavin + H2O = a reduced flavin + O2 + (9Z,12Z)-octadecadienoyl-CoA
Not balanced or not checked.
Compounds:
- (9Z,12Z)-18-hydroxyoctadecadienoyl-CoA (MNXM146247; chebi:84904), C39H62N7O18P3S, charge -4, SMILES CC(C)(COP(=O)([O-])OP(=O)([O-])OC[C@H]1O[C@@H](N2C=NC3=C2N=CN=C3N)[C@H](O)[C@@H]1OP(=O)([O-])[O-])[C@@H](O)C(=O)NCCC(=O)NCCSC(=O)CCCCCCC/C=C\C/C=C\CCCCCO
- an oxidized flavin (MNXM729100; chebi:60531), C12H8N4O2*, charge -1, SMILES [*]N1C2=CC(C)=C(C)C=C2N=C2C(=O)[N-]C(=O)N=C21
- H2O (WATER; mnx:WATER), H2O, charge 0, SMILES [H]O[H]
- a reduced flavin (MNXM728238; chebi:62787), C12H11N4O2*, charge 0, SMILES [*]N1C2=CC(C)=C(C)C=C2NC2=C1NC(=O)NC2=O
- O2 (MNXM735438; chebi:15379), O2, charge 0, SMILES O=O
- (9Z,12Z)-octadecadienoyl-CoA (MNXM735506; chebi:57383), C39H62N7O17P3S, charge -4, SMILES CCCCC/C=C\C/C=C\CCCCCCCC(=O)SCCNC(=O)CCNC(=O)[C@H](O)C(C)(C)COP(=O)([O-])OP(=O)([O-])OC[C@H]1O[C@@H](N2C=NC3=C2N=CN=C3N)[C@H](O)[C@@H]1OP(=O)([O-])[O-]
EC numbers: 1.14.14.129 (long-chain acyl-CoA omega-monooxygenase)

The same reaction in each source database:
- MetaCyc RXN-16116: linoleoyl-CoA + a reduced [NADPH-hemoprotein reductase] + dioxygen => 18-hydroxylinoleoyl-CoA + an oxidized [NADPH-hemoprotein reductase] + H2O
